Text mining of the figure suggests these Homo sapiens genes: RAF1, SYK, CTNNB1, SAP130, CXCL2, CARD9, MALT1, AHR, STAT3
Text mining of the figure suggests these Mus musculus genes: Raf1, Syk, Ctnnb1, Sap130, Cxcl2, Card9, Malt1, Ahr, Stat3, Tme

Caption: The role of C-type lectin receptors in intestinal inflammation and oncogenesis. The role of C-type lectin receptors in intestinal inflammation and oncogenesis. CLRs include different categories, among which Mincle and Dectin-3 belong to ITAM-coupled CLRs, Dectin-1 belongs to hemITAM-bearing CLRs, DCIR belongs to ITIM-containing CLRs, and DC-SIGN and LOX-1 belong to ITAM-ITIM independent CLRs. CARD9 functions as a crucial adaptor molecule downstream of various CLRs. Upon ligation with ligands derived from fungi or cancer, different CLRs initiate different signal transduction pathway and following immune responses, thus exerts different roles in the pathogenesis of inflammatory bowel disease and colorectal cancer. Mincle and DCIR exacerbate IBD, Dectin-3 and CARD9 prevent IBD, while Dectin-1 and DC-SIGN can both exacerbate and ameliorate IBD. As for CRC, Mincle and Dectin-3 play a protective role against tumor progression, Dectin-1, DC-SIGN and LOX-1 deteriorate CRC, CARD9 plays a dual role, and the role of DCIR in CRC remains unclear. CLRs, C-type lectin receptors; ITAM, immunoreceptor tyrosine-based activating motif; hemITAM, hemi-ITAM; ITIM, immunoreceptor tyrosine-based inhibitory motif; TME, tumor microenvironment; AHR, aryl hydrocarbon receptor; Mϕ, macrophage; ROS, reactive oxygen species; DC, dendritic cell; MDSC, myeloid-derived suppressor cell; IEC, intestinal epithelial cell; ILC, innate lymphoid cell; Treg, regulatory T cell.
Paper: The Role of C-Type Lectin Receptor Signaling in the Intestinal Microbiota-Inflammation-Cancer Axis. Muhan Li, et al. Front Immunol. 2022;13:894445. PMC9127077, F1
Pathway figure: C-Type Lectin Receptor Signaling in the Intestinal Microbiota-Inflammation-Cancer Axis
